ANGPTL3, angiopoietin-like 3 (Macaca mulatta)
=============================================

Lipid-related gene in the LIPID MAPS Proteome Database (LMP013786). Gene ID 695499.

Alternate names: angiopoietin-like 3;
Map Location: chromosome:1